Kinetic measurements of one enzymatic reaction
Homo sapiens: ADP-ribose diphosphatase (EC 3.6.1.13).
  forward direction; recombinant; pH 7, 37 °C; Km(ADPmannose) 8.33e-05 ± 1.138e-05 M, concentration(unknown compound) 0.0028 mg/ml, concentration(ADPmannose) 1e-05 to 0.002 M, Vmax 0.0002372 ± 1.983e-05 mol s^-1 g^-1
Mus musculus: ADP-ribose diphosphatase (EC 3.6.1.13), Nudt5 (Q9JKX6). Source: Cloning and characterization of a new member of the Nudix hydrolases from human and mouse (PMID 10722730).
  forward direction; recombinant; pH 9, 37 °C; concentration(unknown compound) 0.008 mg/ml, Vmax 0.000119 ± 1.533e-05 mol s^-1 g^-1, concentration(ADPmannose) 1e-05 to 0.002 M, Km(ADPmannose) 0.0001544 ± 1.388e-05 M

Reaction: H2O + ADPmannose <-> AMP + D-Mannose 5-phosphate (SABIO-RK)